prkd2 (ZFIN:ZDB-GENE-131120-142)
Organism: Danio rerio
Type: Gene Ontology causal activity model

Annotated activities:
- prkd2 acts causally upstream of or within endocardial cushion formation [PMID 21730303]